EPHA1 (Homo sapiens): relations recorded in PhosphoSitePlus

EPHA1 controls phosphorylation of GJB1 [PMID 30401746].